Coenzyme A biosynthesis in Rhizobium johnstonii (strain DSM 114642 / LMG 32736 / 3841) (Rhizobium leguminosarum bv. viciae)

Class: Cofactor biosynthesis

Sub-pathway: CoA from (R)-pantothenate
Step 1 of 5: Pantothenate kinase, gene coaA (RL0040), UniProt Q1MNG0, EC 2.7.1.33
  (R)-pantothenate + ATP = (R)-4'-phosphopantothenate + ADP + H(+) [RHEA:16373]
  Location: Cytoplasm
  Evidence for the pathway: by sequence model
Step 4 of 5: Phosphopantetheine adenylyltransferase, gene coaD (RL2403), UniProt Q1MGM6, EC 2.7.7.3
  (R)-4'-phosphopantetheine + ATP + H(+) = 3'-dephospho-CoA + diphosphate [RHEA:19801]
  Cofactors: Mg(2+)
  Location: Cytoplasm
  Evidence for the pathway: by sequence model
